Rapid glucocorticoid signaling
Signed pathway graph from NCI-PID. Organism: Homo sapiens.

- cortisol activates or gives rise to (+) p38alpha-beta-active; JNK1-2-active
- cortisol suppresses (-) glutamate secretion (process); regulation of calcium ion transport via voltage-gated calcium channel activity (process); adrenocorticotropin secretion (process); vasopressin secretion (process)
- G-protein coupled receptor activity activates or gives rise to (+) p38alpha-beta-active; JNK1-2-active
- G-protein coupled receptor activity promotes (+) regulation of calcium ion transport via voltage-gated calcium channel activity (process)
- Gs family/GTP is a complex of cortisol, GTP, Gs family/GDP/Gbeta gamma
- Gs family/GTP suppresses (-) glutamate secretion (process)
- GNB1/GNG2 is a complex of GTP, Gs family/GDP/Gbeta gamma
- GDP is released or formed from GTP, Gs family/GDP/Gbeta gamma
- CRH promotes (+) adrenocorticotropin secretion (process)
- JNK1-2 activates or gives rise to (+) JNK1-2-active
- p38alpha-beta activates or gives rise to (+) p38alpha-beta-active

Genes (3): CRH, GNB1, GNG2